MNXR204342: reaction in the MetaNetX namespace

Reaction: O-dodecanedioylcarnitine (MNXM588353) [side 1] = O-dodecanedioylcarnitine (MNXM588353) [side 2]
Mass and charge balanced. Transport between compartments.
Compounds:
- O-dodecanedioylcarnitine (MNXM588353; chebi:74121), C19H35NO6, charge 0, SMILES C[N+](C)(C)C(CCC(=O)[O-])OC(=O)CCCCCCCCCCC(=O)O

The same reaction in each source database:
- VMH C12DCe: dodecanedioyl carnitine [cytosol] => dodecanedioyl carnitine [extracellular]
- VMH C12DCtr: dodecanedioyl carnitine [extracellular] => dodecanedioyl carnitine [cytosol]
- VMH FAOXC12DCTc: dodecanedioyl carnitine [peroxisome] => dodecanedioyl carnitine [cytosol]
